Reactions recorded in ECMDB (Escherichia coli K-12 MG1655)

Adenosine triphosphate + L-Glutamate + Putrescine + Ethylenediamine <=> ADP + gamma-Glutamyl-L-putrescine + Hydrogen ion + Phosphate (R07414; PMID 21988831)
4-(Glutamylamino) butanoate + Water <=> gamma-Aminobutyric acid + L-Glutamate (R07419; PMID 22102590, 21988831)
Acetaldehyde + Water + NAD => Acetic acid + 2 Hydrogen ion + NADH (PMID 21988831)
gamma-Glutamyl-gamma-butyraldehyde + Water + NADP <=> 4-(Glutamylamino) butanoate + 2 Hydrogen ion + NADPH (R07418; PMID 21988831)
gamma-Glutamyl-L-putrescine + Water + Oxygen => gamma-Glutamyl-gamma-butyraldehyde + Hydrogen peroxide + Ammonium (PMID 21988831)
Hydrogen cyanide + Thiosulfate => Hydrogen ion + Sulfite + Thiocyanate (PMID 21988831)
L-alanine-D-glutamate-meso-2,6-diaminoheptanedioate + Water => Diaminopimelic acid + L-Alanyl-D-glutamate (PMID 21988831)
Water + NAD + Phenylacetaldehyde <=> 2 Hydrogen ion + NADH + Benzeneacetic acid (R02536; PMID 22102590, 21988831)
Dopamine + Water + Oxygen => 3,4-Dihydroxyphenylacetaldehyde + Hydrogen peroxide + Ammonium (PMID 21988831)
Water + Oxygen + Tyramine => 4-Hydroxyphenylacetaldehyde + Hydrogen peroxide + Ammonium (PMID 21988831)
Water + Oxygen + Phenylethylamine => Hydrogen peroxide + Ammonium + Phenylacetaldehyde (PMID 21988831)
2-Oxepin-2(3H)-ylideneacetyl-CoA + 2 Water + NADP => 3-Oxo-5,6-dehydrosuberyl-CoA + 2 Hydrogen ion + NADPH (PMID 21988831)
5-Carboxy-2-pentenoyl-CoA + Water <=> (3S)-3-Hydroxyadipyl-CoA (R06942; PMID 21988831)
Ring 1,2-epoxyphenylacetyl-CoA <=> 2-Oxepin-2(3H)-ylideneacetyl-CoA (PMID 21988831)
(3S)-3-Hydroxyadipyl-CoA + NAD <=> Hydrogen ion + NADH + 3-Oxoadipyl-CoA (R06941; PMID 21988831)
Coenzyme A + 3-Oxoadipyl-CoA <=> Acetyl-CoA + Succinyl-CoA (R00829; PMID 21988831)
Adenosine triphosphate + Coenzyme A + Benzeneacetic acid <=> Adenosine monophosphate + Phenylacetyl-CoA + Pyrophosphate (R02539; PMID 21988831)
Water + Lactaldehyde + NAD + (S)-Lactaldehyde <=> 2 Hydrogen ion + L-Lactic acid + NADH (R01446; PMID 22102590, 21988831)
Glycolaldehyde + Water + NAD => Glycolic acid + 2 Hydrogen ion + NADH (R01333; PMID 22102590, 21988831)
4-Aminobutyraldehyde + Water + NAD <=> gamma-Aminobutyric acid + 2 Hydrogen ion + NADH (R02549; PMID 22102590, 21988831)
Acetyl-CoA + 2-Aminobenzoic acid => N-Acetylanthranilate + Coenzyme A (PMID 21988831)
L-Malic acid + NAD => Carbon dioxide + NADH + Pyruvic acid (R00214; PMID 22102590, 21988831)
D-Alanyl-D-alanine + Water => 2 D-Alanine (PMID 22102590, 21988831)
Cyclic AMP + Water => Adenosine monophosphate + Hydrogen ion (PMID 22102590, 21988831)
Cyclic GMP + Water => Guanosine monophosphate + Hydrogen ion (PMID 21988831)
trans-Aconitic acid + S-Adenosylmethionine => E-3-Carboxy-2-pentenedioate 6-methyl ester + S-Adenosylhomocysteine (PMID 21988831)
D-Altronate + NAD <=> Hydrogen ion + NADH + 5-Keto-D-gluconate + D-Tagaturonate (R02555; PMID 21988831)
Water + NAD + Succinic acid semialdehyde => 2 Hydrogen ion + NADH + Succinic acid (R00713; PMID 21988831)
NADP + L-Serine <=> 2-Aminomalonate semialdehyde + Hydrogen ion + NADPH (PMID 21988831)
NADP + D-Serine <=> 2-Aminomalonate semialdehyde + Hydrogen ion + NADPH (PMID 21988831)
L-Allothreonine + NADP <=> L-2-Amino-3-oxobutanoic acid + Hydrogen ion + NADPH (PMID 21988831)
Acetyl-CoA + Spermidine => N1-Acetylspermidine + Coenzyme A + Hydrogen ion (PMID 21988831)
Acetyl-CoA + Spermidine => Coenzyme A + Hydrogen ion + N8-Acetylspermidine (PMID 21988831)
7,8-Dihydroneopterin + Hydrogen ion + NADPH => NADP + Tetrahydromonapterin (PMID 21988831)
Mannose 6-phosphate <=> Fructose 6-phosphate (PMID 22102590, 21988831)
Adenosine + Hydrogen ion + Water => Inosine + Ammonium (PMID 21988831)
Deoxyadenosine + Hydrogen ion + Water => Deoxyinosine + Ammonium (PMID 21988831)
Adenosine triphosphate + tRNA(Tyr) + L-Tyrosine <=> Adenosine monophosphate + Pyrophosphate + L-Tyrosyl-tRNA(Tyr) (R02918; PMID 21988831)
Water + Oxygen + Pyridoxamine 5'-phosphate => Hydrogen peroxide + Ammonium + Pyridoxal 5'-phosphate (PMID 21988831)
Oxygen + Pyridoxine 5'-phosphate => Hydrogen peroxide + Pyridoxal 5'-phosphate (R00278; PMID 22102590, 21988831)
1,6-Anhydro-N-acetylmuramate + Adenosine triphosphate + Water => N-Acetylmuramic acid 6-phosphate + ADP + Hydrogen ion (PMID 21988831)
Glutathione + Pyruvaldehyde <=> S-Lactoylglutathione (R02530; PMID 22102590, 21988831)
2 S-Adenosylmethionine + PE(14:0/14:0) => 2 S-Adenosylhomocysteine + Cyclopropane phosphatidylethanolamine (dihexadec-9,10-cyclo-anoyl, N-C16:0 cyclo) + 2 Hydrogen ion (PMID 21988831)
2 S-Adenosylmethionine + PE(14:0/14:0) => 2 S-Adenosylhomocysteine + Cyclopropane phosphatidylethanolamine (dioctadec-11,12-cyclo-anoyl, N-C18:0 cyclo) + 2 Hydrogen ion (PMID 21988831)
2 S-Adenosylmethionine + PG(16:1(9Z)/16:1(9Z)) => 2 S-Adenosylhomocysteine + Cyclopropane phosphatidylglycerol (dihexadec-9,10-cyclo-anoyl, N-C16:0 cyclo) + 2 Hydrogen ion (PMID 21988831)
2 S-Adenosylmethionine + PG(18:1(11Z)/18:1(11Z)) => 2 S-Adenosylhomocysteine + Cyclopropane phosphatidylglycerol (dioctadec-11,12-cyclo-anoyl, N-C18:0 cyclo) + 2 Hydrogen ion (PMID 21988831)
5-Amino-6-ribitylamino uracil + 3,4-Dihydroxy-2-butanone-4-P => 6,7-Dimethyl-8-(1-D-ribityl)lumazine + 2 Water + Phosphate (R04457; PMID 21988831)
NAD + Quinate <=> 3-Dehydroquinate + 2 Hydrogen ion + NADH (R01872; PMID 21988831)
Adenosine triphosphate + Water + Pyruvic acid <=> Adenosine monophosphate + 2 Hydrogen ion + Phosphoenolpyruvic acid + Phosphate (R00199; PMID 21988831)
2 Glutathione + Hydrogen peroxide <=> Glutathione disulfide + 2 Water (R00274; PMID 21988831)
Adenosine triphosphate + L-Threonine + tRNA(Thr) <=> Adenosine monophosphate + Pyrophosphate + L-Threonyl-tRNA(Thr) (R03663; PMID 21988831)
Diacetylchitobiose-6-phosphate + Water => N-Acetyl-D-glucosamine + N-Acetyl-D-Glucosamine 6-Phosphate (PMID 21988831)
Adenosine triphosphate + Nicotinic acid adenine dinucleotide + Ammonium => Adenosine monophosphate + Hydrogen ion + NAD + Pyrophosphate (PMID 21988831)
Water + N-Succinyl-L-glutamate <=> L-Glutamate + Succinic acid (R00411; PMID 22102590, 21988831)
2 Hydrogen ion + 2 Water + N2-Succinyl-L-arginine => Carbon dioxide + 2 Ammonium + N2-Succinyl-L-ornithine (PMID 21988831)
Water + NAD + N2-Succinyl-L-glutamic acid 5-semialdehyde <=> 2 Hydrogen ion + NADH + N-Succinyl-L-glutamate (R05049; PMID 22102590, 21988831)
L-Arginine + Succinyl-CoA <=> Coenzyme A + Hydrogen ion + N2-Succinyl-L-arginine (R00832; PMID 21988831)
alpha-Ketoglutarate + N2-Succinyl-L-ornithine <=> L-Glutamate + N2-Succinyl-L-glutamic acid 5-semialdehyde (R04217; PMID 21988831)
L-Glutamate + Water + NADP <=> alpha-Ketoglutarate + Hydrogen ion + NADPH + Ammonium (PMID 21988831)
Adenosine triphosphate + Water + Selenium => Adenosine monophosphate + Phosphate + Phosphoroselenoic acid (PMID 21988831)